Resveratrol Targets Urokinase-Type Plasminogen Activator Receptor Expression to Overcome Cetuximab-Resistance in Oral Squamous Cell Carcinoma.
Resveratrol Targets Urokinase-Type Plasminogen Activator Receptor Expression to Overcome Cetuximab-Resistance in Oral Squamous Cell Carcinoma. Katsuhiro Uzawa, et al. Sci Rep. 2019;9:12179. PMC6704133, F6

Ingenuity Pathway Analysis (IPA) of the canonical pathways for the cetuximab-resistant cells based on (A) increased expression of uPAR and (B) the predicted signaling pathway for uPAR inhibition by resveratrol leading to suppression of cetuximab-resistance in cancer cells. The pathways analyses were generated through the use of IPA (QIAGEN Inc., https://www.qiagenbioinformatics.com/products/ingenuity-pathway-analysis).

Candidate Homo sapiens genes, from OCR of the figure and alias matching: EGFR, ITGB1, SRC, ITGB2, RHO
